Text mining of the figure suggests these Homo sapiens genes: MTOR, NAMPT, CD38, NCOR1, PPARA, TFAM, NRF1, RXRA
Text mining of the figure suggests these Mus musculus genes: Mtor, Nampt, ac, Cd38, Ncor1, Ppara, Tfam, Nrf1, Rxra

Caption: Pharmacological approaches for targeting mitochondrial biogenesis. a | Upstream sensors of energy status. Energy stress promotes the activation of AMP-activated protein kinase (AMPK) via an increase in the AMP/ATP ratio, whereas energy excess activates the mammalian target of rapamycin (mTOR) pathway either via an increase in levels of amino acids or via the activation of insulin signalling. Rapamycin, 5-aminoimidazole-4-carboxamide riboside (AICAR) and resveratrol (RSV) simulate energy crisis by inhibiting mTOR or activating AMPK. AMPK-mediated phosphorylation of co-factors (such as PPARγ co-activator 1α (PGC1α)) and transcription factors (such as forkhead box O (FOXO) proteins) is a preliminary step required for their activation. AMPK also increases levels of NAD+, which is a substrate for sirtuins. NAD+ levels can be increased either by supplying precursors or by inhibiting NAD+-consuming enzymes such as CD38 and poly(ADP-ribose) polymerases (PARPs). The increase in NAD+ levels activates sirtuin 1 (SIRT1), which subsequently deacetylates PGC1α and FOXO. The acetylation status of PGC1α is counterbalanced by the activity of the histone acetyltransferase GCN5, which is activated by feeding and via the recruitment of steroid receptor co-activator protein 3 (SRC3). Sirtuin-activating compounds (STACs) can also activate SIRT1 directly. b | Downstream transcriptional factors and co-factors. The balance between the activity of co-repressors and co-activators determines the activation of transcription factors involved in mitochondrial biogenesis. Nuclear receptors such as peroxisome proliferator-activated receptors (PPARs) are ideal drug targets as they are activated upon ligand binding. Likewise, agonist ligands for retinoid X receptor-α (RXRα), the heterodimerization partner of the PPARs, enhance mitochondrial function. Also, several compounds can induce the transcriptional activity of the oestrogen-related receptors (ERRs). The only approach described to modulate the activity of the transcription factor nuclear respiratory factor 1 (NRF1) was a microRNA (miRNA)-based approach. Finally, a recombinant form of human mitochondrial transcription factor A (TFAM) was designed to stimulate the processing of mitochondrial DNA (mtDNA). FAO, fatty acid oxidation; NAMPT, nicotinamide phosphoribosyltransferase; NCOR1, nuclear receptor corepressor 1; OXPHOS, oxidative phosphorylation; RIP140, receptor-interacting protein 140; Rb, retinoblastoma protein; TCA, tricarboxylic acid.
Paper: Pharmacological approaches to restore mitochondrial function. Pénélope A. Andreux, et al. Nat Rev Drug Discov. ;12(6):465-483. PMC3896945, F1
Pathway figure: Pharmacological approaches to restore mitochondrial function
